Organism: Pseudomonas aeruginosa PAO1
Location: Cytoplasmic
General function: metabolic process
Specific function: catalytic activity

Reactions
PAMDB001633 => PAMDB000568

Gene Ontology
Function: catalytic activity
Process: metabolic process

Protein: hypothetical protein (PA0098)